foxl2a (ZFIN:ZDB-GENE-060512-241)
GO-CAM causal activity model. Organism: Danio rerio.

Annotated activities:
- foxl2a acts causally upstream of or within maintenance of animal organ identity [genetic interaction: PMID 28193729]